Rex regulon
Lactobacillus delbrueckii subsp. bulgaricus ATCC BAA-365, RegPrecise 3

Biological process: Energy metabolism
Effector: NADH
Regulator family: Rex
Regulator locus tag: LBUL_1498
Regulog: Rex - Lactobacillaceae
Regulator type: Transcription factor
Regulation mode: repressor
Size: 2 genes in 2 operons
Method: comparative genomics reconstruction; positions are relative to the first gene's start codon

Regulated operons:
Operon rex
  Site: TTGTGAAAAAGTTCAATA at -141 (score 4.9)
  rex (LBUL_1498): Redox-sensitive transcriptional regulator Rex
Operon adhE
  Site: TTGAGAAATTGATCACAA at -47 (score 5.2)
  adhE (LBUL_1581): Alcohol dehydrogenase (EC 1.1.1.1), Fe-dependent; Acetaldehyde dehydrogenase (EC 1.2.1.10)
